vacuolar protein sorting-associated protein 17
KEGG ortholog K28986
Symbol: VPS17
